RHEA:73615: dCMP(in) + CTP(out) = dCMP(out) + CTP(in)

Left side:
- dCMP [2'-deoxycytosine 5'-monophosphate(2−)] (inside): CHEBI:57566; formula C9H12N3O7P, charge -2; SMILES Nc1ccn([C@H]2C[C@H](O)[C@@H](COP(=O)([O-])[O-])O2)c(=O)n1
- CTP [CTP(4−)] (outside): CHEBI:37563; formula C9H12N3O14P3, charge -4; SMILES Nc1ccn([C@@H]2O[C@H](COP(=O)([O-])OP(=O)([O-])OP(=O)([O-])[O-])[C@@H](O)[C@H]2O)c(=O)n1
Right side:
- dCMP [2'-deoxycytosine 5'-monophosphate(2−)] (outside): CHEBI:57566; formula C9H12N3O7P, charge -2; SMILES Nc1ccn([C@H]2C[C@H](O)[C@@H](COP(=O)([O-])[O-])O2)c(=O)n1
- CTP [CTP(4−)] (inside): CHEBI:37563; formula C9H12N3O14P3, charge -4; SMILES Nc1ccn([C@@H]2O[C@H](COP(=O)([O-])OP(=O)([O-])OP(=O)([O-])[O-])[C@@H](O)[C@H]2O)c(=O)n1
Reaction SMILES (left to right): NC1=NC(=O)N([C@H]2C[C@H](O)[C@@H](COP(=O)([O-])[O-])O2)C=C1.NC1=NC(=O)N([C@@H]2O[C@H](COP(=O)([O-])OP(=O)([O-])OP(=O)([O-])[O-])[C@@H](O)[C@H]2O)C=C1>>NC1=NC(=O)N([C@H]2C[C@H](O)[C@@H](COP(=O)([O-])[O-])O2)C=C1.NC1=NC(=O)N([C@@H]2O[C@H](COP(=O)([O-])OP(=O)([O-])OP(=O)([O-])[O-])[C@@H](O)[C@H]2O)C=C1
Status: approved, transport across a membrane, chemically balanced.

Enzymes curated in Swiss-Prot (2 proteins, 2 organisms):
- Homo sapiens (Human): SLC25A36, Solute carrier family 25 member 36 (Q96CQ1; experimental; PMID:25320081)
- Mus musculus (Mouse): Slc25a36, Solute carrier family 25 member 36 (Q922G0; by similarity)

Literature: PMID:25320081
